MNXR143856: steviolmonoside 2'-O-UDP glucosyltransferase

Reaction: UDP (MNXM1102128) + steviolbioside (MNXM1370773) + H(+) (MNXM1) = UDP-alpha-D-glucose (MNXM1364019) + steviolmonoside (MNXM819938)
Mass and charge balanced.
Compounds:
- UDP (MNXM1102128; chebi:58223), C9H11N2O12P2, charge -3, SMILES O=C1C=CN([C@@H]2O[C@H](COP(=O)([O-])OP(=O)([O-])[O-])[C@@H](O)[C@H]2O)C(=O)N1
- steviolbioside (MNXM1370773; chebi:145009), C32H49O13, charge -1, SMILES C=C1C[C@@]23CC[C@H]4[C@@](C)(CCC[C@@]4(C)C(=O)[O-])[C@@H]2CC[C@]1(O[C@@H]1O[C@H](CO)[C@@H](O)[C@H](O)[C@H]1O[C@@H]1O[C@H](CO)[C@@H](O)[C@H](O)[C@H]1O)C3
- H(+) (MNXM1; mnx:PROTON), H, charge 1, SMILES [H+]
- UDP-alpha-D-glucose (MNXM1364019; chebi:58885), C15H22N2O17P2, charge -2, SMILES O=C1C=CN([C@@H]2O[C@H](COP(=O)([O-])OP(=O)([O-])O[C@H]3O[C@H](CO)[C@@H](O)[C@H](O)[C@H]3O)[C@@H](O)[C@H]2O)C(=O)N1
- steviolmonoside (MNXM819938; chebi:145010), C26H39O8, charge -1, SMILES C=C1C[C@@]23CC[C@H]4[C@@](C)(CCC[C@@]4(C)C(=O)[O-])[C@@H]2CC[C@]1(O[C@@H]1O[C@H](CO)[C@@H](O)[C@H](O)[C@H]1O)C3
EC numbers: 2.4.1

The same reaction in each source database:
- MetaCyc RXN-13513 (steviolmonoside 2'-O-UDP glucosyltransferase): UDP-alpha-D-glucose + steviolmonoside => steviolbioside + UDP + H+
- Rhea 61740: steviolmonoside + UDP-alpha-D-glucose = steviolbioside + UDP + H(+)
- ModelSEED rxn41229 (steviolmonoside 2'-O-UDP glucosyltransferase): UDP-glucose + 19-O-beta-D-glucopyranosyl steviol = UDP + 13-O-beta-sophorosyl-steviol
